Malonyl-CoA biosynthesis in Lactobacillus delbrueckii subsp. bulgaricus (strain ATCC BAA-365 / Lb-18)

Class: Lipid metabolism

Sub-pathway: malonyl-CoA from acetyl-CoA
Step 1 of 1: Acetyl-coenzyme A carboxylase carboxyl transferase subunit beta, gene accD (LBUL_0826), UniProt Q04AU0, EC 2.1.3.15
  N(6)-carboxybiotinyl-L-lysyl-[protein] + acetyl-CoA = N(6)-biotinyl-L-lysyl-[protein] + malonyl-CoA [RHEA:54728]
  Cofactors: Zn(2+)
  Location: Cytoplasm
  Evidence for the pathway: by sequence model
